Cma1 (MGI:MGI:96941)
Organism: Mus musculus
Type: Gene Ontology causal activity model

Other statements:
- Cma1 (located in intracellular anatomical structure (part of mast cell; part of uterus)) [direct assay: PMID 9360993]
- Cma1 (located in secretory granule) [sequence orthology: PMID 29529050]